p2rx4a (ZFIN:ZDB-GENE-020806-2)
GO-CAM causal activity model. Organism: Danio rerio.

Annotated activities:
- p2rx4a has ATP binding [direct assay: PMID 12127972]
- p2rx4a has ATP-gated ion channel activity [direct assay: PMID 31024257]
- p2rx4a has CTP binding [direct assay: PMID 28332633]
- p2rx4a has extracellularly ATP-gated monoatomic cation channel activity [direct assay: PMID 25597706]
- p2rx4a has ligand-gated monoatomic ion channel activity [direct assay: PMID 27071117]
- p2rx4a acts causally upstream of or within calcium ion transport [direct assay: PMID 25597706]
- p2rx4a acts causally upstream of or within monoatomic cation transport [direct assay: PMID 14580944]
- p2rx4a has purine nucleotide binding [direct assay: PMID 25597706]
Other statements:
- p2rx4a (located in membrane) [direct assay: PMID 27071117]
- p2rx4a (part of monoatomic ion channel complex) [direct assay: PMID 22535247]
- p2rx4a (part of transmembrane transporter complex) [direct assay: PMID 25597706]